Organism: Homo sapiens

Ligands in cell-cell communication lists:
IL1F10 (Interleukin-1 family member 10): listed by ICELLNET (via LIANA), ICELLNET v2, LIANA consensus, NicheNet v2; Cytokine: IL1 family; PMID 22315422, 31387327
APOO (MICOS complex subunit MIC26): listed by Cellinker (via LIANA), LIANA consensus, NicheNet v2
ADAM20 (Disintegrin and metalloproteinase domain-containing protein 20): listed by Cellinker (via LIANA), NicheNet v2
CNTN5 (Contactin-5): listed by NicheNet v2
PTPRD (Receptor-type tyrosine-protein phosphatase delta): listed by Cellinker (via LIANA)
PTPRS (Receptor-type tyrosine-protein phosphatase S): listed by Cellinker (via LIANA)

Receptor: IL1RAPL2
Protein name: X-linked interleukin-1 receptor accessory protein-like 2